One subsystem of Recon 2, a genome-scale metabolic model of Homo sapiens, version 2.04: 27 reactions and 15 genes.

reaction | equation | compartment | EC | gene rule | PMID
GTP cyclohydrolase I | H2O + GTP -> H+ + Formate + 7,8-dihydroneopterin 3'-triphosphate(4-) | cytosol | 3.5.4.16 | GCH1 | 10727395
6-pyruvoyltetrahydropterin synthase | 7,8-dihydroneopterin 3'-triphosphate(4-) -> triphosphate(5-) + 6-pyruvoyl-5,6,7,8-tetrahydropterin | cytosol | 4.2.3.12 | PTS | 10727395
sepiapterin reductase | 2 H+ + 2 NADPH + 6-pyruvoyl-5,6,7,8-tetrahydropterin -> 2 NADP+ + 5,6,7,8-tetrahydrobiopterin | cytosol | 1.1.1.153 | SPR | 10727395
L-Phenylalanine,tetrahydrobiopterin:oxygen oxidoreductase (4-hydroxylating) Phenylalanine, tyrosine and tryptophan biosynthesis EC:1.14.16.1 | O2 + 5,6,7,8-tetrahydrobiopterin + L-phenylalanine <-> H2O + 6,7-dihydrobiopterin + L-tyrosine | cytosol | 1.14.16.1 | PAH | 3298976, 4074362
6,7-dihydropteridine reductase | H+ + NADH + 6,7-dihydrobiopterin -> NAD+ + 5,6,7,8-tetrahydrobiopterin | cytosol | 1.6.99.7 | QDPR | 10727395
L-Tryptophan,tetrahydrobiopterin:oxygen oxidoreductase (5-hydroxylating) Tryptophan metabolism EC:1.14.16.4 | O2 + 5,6,7,8-tetrahydrobiopterin + L-tryptophan <-> H2O + 5-hydroxy-L-tryptophan + 6,7-dihydrobiopterin | cytosol | 1.14.16.4 | TPH1 or TPH2 | -
6,7-dihydropteridine reduction | 5-Methyltetrahydrofolate + 6,7-dihydrobiopterin -> H+ + 5,6,7,8-tetrahydrobiopterin + 5,10-Methylenetetrahydrofolate | cytosol | - | - | 3735413
NADPH:6,7-dihydropteridine oxidoreductase Folate biosynthesis EC:1.5.1.34 | H+ + NADPH + 6,7-dihydrobiopterin -> NADP+ + 5,6,7,8-tetrahydrobiopterin | cytosol | 1.5.1.34 | QDPR | 7317032
6-Lactoyl-5,6,7,8-tetrahydropterin:NADP+ 2-oxidoreductase Folate biosynthesis EC:1.1.1.220 | H+ + NADPH + 6-pyruvoyl-5,6,7,8-tetrahydropterin -> NADP+ + 6-Lactoyl-5,6,7,8-tetrahydropterin | cytosol | 1.1.1.220 | SPR | 1883349, 2511841
Tetrahydrobiopterin:NADP+ oxidoreductase Folate biosynthesis EC:1.1.1.153 | H+ + NADPH + 6-Lactoyl-5,6,7,8-tetrahydropterin -> NADP+ + 5,6,7,8-tetrahydrobiopterin | cytosol | 1.1.1.153 | SPR | 1883349
2-Amino-4-hydroxy-6-(erythro-1,2,3-trihydroxypropyl) dihydropteridine triphosphate 7,8-8,9-dihydrolase Folate biosynthesis EC:3.5.4.16 | H2O + 4 H+ + 7,8-dihydroneopterin 3'-triphosphate(4-) -> 2,5-Diamino-6-(5-triphosphoryl-3,4-trihydroxy-2-oxopentyl)- amino-4-oxopyrimidine | cytosol | 3.5.4.16 | GCH1 | 10727395 Closed in the default model.
GTP cyclohydrolase I, nuclear | H2O + GTP -> H+ + Formate + 7,8-dihydroneopterin 3'-triphosphate(4-) | nucleus | 3.5.4.16 | GCH1 | 10727395
6-pyruvoyltetrahydropterin synthase, nuclear | 7,8-dihydroneopterin 3'-triphosphate(4-) -> triphosphate(5-) + 6-pyruvoyl-5,6,7,8-tetrahydropterin | nucleus | 4.2.3.12 | PTS | 10727395
sepiapterin reductase, nuclear | 2 H+ + 6-pyruvoyl-5,6,7,8-tetrahydropterin + 2 NADPH -> 2 NADP+ + 5,6,7,8-tetrahydrobiopterin | nucleus | 1.1.1.153 | SPR | 10727395, 14729142
r0709 | H2O + 4 H+ + 7,8-dihydroneopterin 3'-triphosphate(4-) -> 2,5-Diamino-6-(5-triphosphoryl-3,4-trihydroxy-2-oxopentyl)- amino-4-oxopyrimidine | nucleus | 3.5.4.16 | (ECHS1) or (EHHADH) or (HADHA) | 10727395 Closed in the default model.
Tetrahydrobiopterin-4a-carbinolamine dehydratase | 4a-hydroxytetrahydrobiopterin -> H2O + 6,7-dihydrobiopterin | cytosol | 4.2.1.96 | (PCBD1) or (PCBD1) | 10727395
GTP 7,8-8,9-dihydrolase Folate biosynthesis EC:3.5.4.16 | H2O + 4 H+ + GTP -> Formamidopyrimidine nucleoside triphosphate | cytosol | 3.5.4.16 | GCH1 | 10727395 Closed in the default model.
r0121 | H2O + 4 H+ + GTP -> Formamidopyrimidine nucleoside triphosphate | nucleus | 3.5.4.16 | GCH1 | 10727395 Closed in the default model.
r0776 | H2O + Formamidopyrimidine nucleoside triphosphate -> 5 H+ + Formate + 2,5-Diaminopyrimidine nucleoside triphosphate | nucleus | 3.5.4.16 | (ECHS1) or (EHHADH) or (HADHA) | 10727395 Closed in the default model.
r0778 | 4 H+ + 2,5-Diaminopyrimidine nucleoside triphosphate -> 2,5-Diamino-6-(5-triphosphoryl-3,4-trihydroxy-2-oxopentyl)- amino-4-oxopyrimidine | nucleus | 3.5.4.16 | (EHHADH) or (HADH) or (HADHA) or (HSD17B10) or (HSD17B4) | 10727395 Closed in the default model.
GTP 7,8-8,9-dihydrolase Folate biosynthesis EC:3.5.4.16 | 4 H+ + 2,5-Diaminopyrimidine nucleoside triphosphate -> 2,5-Diamino-6-(5-triphosphoryl-3,4-trihydroxy-2-oxopentyl)- amino-4-oxopyrimidine | cytosol | 3.5.4.16 | GCH1 | 10727395 Closed in the default model.
RE0830 | 4a-hydroxytetrahydrobiopterin <-> H2O + quinonoid dihydrobiopterin | cytosol | 4.2.1.96 | - | 10727395, 1355046, 1988938
RE2660 | O2'-4a-cyclic-tetrahydrobiopterin <-> quinonoid dihydrobiopterin | cytosol | - | - | 9647871
RE0830 | 4a-hydroxytetrahydrobiopterin <-> H2O + quinonoid dihydrobiopterin | nucleus | 4.2.1.96 | (PCBD1) or (PCBD2) | 10727395, 1355046, 1988938
RE2660 | O2'-4a-cyclic-tetrahydrobiopterin <-> quinonoid dihydrobiopterin | nucleus | 4.2.1.96 | (PCBD1) or (PCBD2) | 8921004
RE1709 | 4a-hydroxytetrahydrobiopterin <-> H2O + O2'-4a-cyclic-tetrahydrobiopterin | cytosol | 4.2.1.96 | - | 10727395, 8921004
RE1709 | 4a-hydroxytetrahydrobiopterin <-> H2O + O2'-4a-cyclic-tetrahydrobiopterin | nucleus | 4.2.1.96 | (PCBD1) or (PCBD2) | 10727395, 8921004

Genes: QDPR, GCH1, PTS, SPR, PCBD1, PAH, TPH1, TPH2, ECHS1, EHHADH, HADHA, HADH, HSD17B10, HSD17B4, PCBD2

Subsystem: Tetrahydrobiopterin metabolism